Relations of Homo sapiens PKHD1L1 in Comparative Toxicogenomics Database, through Pathway Commons
This database curates links between chemicals and genes. Its gene-to-gene pairs are inferred by rule, often only because both genes are linked to the same chemical, so the cited papers may not show a direct effect.

PKHD1L1 is affected by 17beta-estradiol [PMID 20660070]; 2-palmitoylglycerol [PMID 37199045]; CGP 52608 [PMID 28238834]; benzo[a]pyrene [PMID 22300585, 27901495, 32234424]; disodium selenite [PMID 18175754]; methotrexate [PMID 24449571]; progesterone [PMID 20660070]; silicon dioxide [PMID 23806026]; triclosan [PMID 30510588].
PKHD1L1 is in a complex with RORA.